rps4x (ZFIN:ZDB-GENE-040927-19)
Organism: Danio rerio
Type: Gene Ontology causal activity model

Annotated activities:
- rps4x acts causally upstream of or within brain development [PMID 17183665]
- rps4x acts causally upstream of or within chordate embryonic development [PMID 17183665]